L-lysine biosynthesis via DAP pathway in Cereibacter sphaeroides (strain ATCC 17023 / DSM 158 / JCM 6121 / CCUG 31486 / LMG 2827 / NBRC 12203 / NCIMB 8253 / ATH 2.4.1.) (Rhodobacter sphaeroides)

Class: Amino-acid biosynthesis

Sub-pathway: (S)-tetrahydrodipicolinate from L-aspartate
Step 4 of 4: 4-hydroxy-tetrahydrodipicolinate reductase, gene dapB (RHOS4_27220), UniProt Q3IYU4, EC 1.17.1.8
  (S)-2,3,4,5-tetrahydrodipicolinate + NAD(+) + H2O = (2S,4S)-4-hydroxy-2,3,4,5-tetrahydrodipicolinate + NADH + H(+) [RHEA:35323]
  (S)-2,3,4,5-tetrahydrodipicolinate + NADP(+) + H2O = (2S,4S)-4-hydroxy-2,3,4,5-tetrahydrodipicolinate + NADPH + H(+) [RHEA:35331]
  Location: Cytoplasm
  Function: Catalyzes the conversion of 4-hydroxy-tetrahydrodipicolinate (HTPA) to tetrahydrodipicolinate.
  Evidence for the pathway: by sequence model

Sub-pathway: LL-2,6-diaminopimelate from (S)-tetrahydrodipicolinate (succinylase route)
Step 1 of 3: 2,3,4,5-tetrahydropyridine-2,6-dicarboxylate N-succinyltransferase, gene dapD (RHOS4_27470), UniProt Q3IYR9, EC 2.3.1.117
  (S)-2,3,4,5-tetrahydrodipicolinate + succinyl-CoA + H2O = (S)-2-succinylamino-6-oxoheptanedioate + CoA [RHEA:17325]
  Location: Cytoplasm
  Evidence for the pathway: by sequence model
Step 3 of 3: Succinyl-diaminopimelate desuccinylase, gene dapE (RHOS4_27440), UniProt Q3IYS2, EC 3.5.1.18
  N-succinyl-(2S,6S)-2,6-diaminopimelate + H2O = (2S,6S)-2,6-diaminopimelate + succinate [RHEA:22608]
  Cofactors: Zn(2+), Co(2+)
  Evidence for the pathway: by sequence model

Sub-pathway: DL-2,6-diaminopimelate from LL-2,6-diaminopimelate
Step 1 of 1: Diaminopimelate epimerase, gene dapF (RHOS4_25500), UniProt Q3IZB6, EC 5.1.1.7
  (2S,6S)-2,6-diaminopimelate = meso-2,6-diaminopimelate [RHEA:15393]
  Location: Cytoplasm
  Evidence for the pathway: by sequence model
